RAB5IF: pathway-derived functional interactions
Reactome functional interaction network. Organism: Homo sapiens.

- RAB5IF acts on [activation] CMC1, COA1, COA3, COX14, COX4I1, COX4I2, COX5A, COX6A1, COX6A2, COX6B1, COX6B2, COX6C, COX7A1, COX7A2, COX7A2L, COX7B, COX7C, COX8A, COX8C, MT-CO1, MT-CO2, MT-CO3, NDUFA4, SMIM20, SURF1.
- RAB5IF is functionally linked, without direction, to [same reaction] HIGD1A, HIGD2A.